Pentose phosphate pathway in Streptomyces coelicolor (strain ATCC BAA-471 / A3(2) / M145)

Class: Carbohydrate degradation

Sub-pathway: D-glyceraldehyde 3-phosphate and beta-D-fructose 6-phosphate from D-ribose 5-phosphate and D-xylulose 5-phosphate (non-oxidative stage)
Step 2 of 3: Transaldolase 1, gene tal1 (SCO6662), UniProt O88018, EC 2.2.1.2
  D-sedoheptulose 7-phosphate + D-glyceraldehyde 3-phosphate = D-erythrose 4-phosphate + beta-D-fructose 6-phosphate [RHEA:17053]
  Location: Cytoplasm
  Function: Transaldolase involved in the non-oxidative phase in the pentose phosphate pathway. Catalyzes the reversible conversion of sedoheptulose-7-phosphate and D-glyceraldehyde 3-phosphate into erythrose-4-phosphate and beta-D-fructose 6-phosphate. Transaldolase is important for the balance of metabolites in the pentose-phosphate pathway.
  Evidence for the pathway: by sequence model
Step 2 of 3: Transaldolase 2, gene tal2 (SCO1936), UniProt Q9XAC0, EC 2.2.1.2
  D-sedoheptulose 7-phosphate + D-glyceraldehyde 3-phosphate = D-erythrose 4-phosphate + beta-D-fructose 6-phosphate [RHEA:17053]
  Location: Cytoplasm
  Evidence for the pathway: by sequence model

Sub-pathway: D-ribulose 5-phosphate from D-glucose 6-phosphate (oxidative stage)
Step 2 of 3: 6-phosphogluconolactonase, gene pgl (SCO1939), UniProt Q9XAB7, EC 3.1.1.31
  6-phospho-D-glucono-1,5-lactone + H2O = 6-phospho-D-gluconate + H(+) [RHEA:12556]
  Function: Hydrolysis of 6-phosphogluconolactone to 6-phosphogluconate.
